MNXR135465: beta-glucosidase

Reaction: 2 beta-D-glucose = H2O
Not balanced or not checked.
Compounds:
- beta-D-glucose (MNXM1364060; chebi:15903), C6H12O6, charge 0, SMILES OC[C@H]1O[C@@H](O)[C@H](O)[C@@H](O)[C@@H]1O
- H2O (WATER; mnx:WATER), H2O, charge 0, SMILES [H]O[H]
EC numbers: 3.2.1.21 (beta-glucosidase)

The same reaction in each source database:
- ModelSEED rxn07040: H2O = 2 beta-D-Glucose
